Relations of Homo sapiens NUS1 in Comparative Toxicogenomics Database, through Pathway Commons
Pathway Commons computed the links between genes from records about chemicals. Many just mean that two genes share a chemical or a treatment in the cited papers.

NUS1 changes the state of EIF2S1 [PMID 33812996]; GSK3B [PMID 33812996]; XBP1 [PMID 33812996].
NUS1 controls expression of ATF4 [PMID 33812996]; ATF6 [PMID 33812996]; DDIT3 [PMID 33812996]; EIF2AK3 [PMID 33812996]; ERN1 [PMID 33812996]; HSPA5 [PMID 33812996]; INPP5K [PMID 33812996].
NUS1 is affected by 17beta-estradiol [PMID 16514628]; Lactic Acid [PMID 30851411]; N(alpha)-methyl-L-tryptophan [PMID 31054353]; afimoxifene [PMID 16514628]; aristolochic acid A [PMID 33212167]; bisphenol A [PMID 21786754, 25181051, 30903817]; cadmium atom [PMID 35301059]; cisplatin [PMID 27594783]; cobalt dichloride [PMID 19376846]; doxorubicin [PMID 29803840]; ethyl methanesulfonate [PMID 23649840]; fulvestrant [PMID 16514628]; methyl methanesulfonate [PMID 23649840]; raloxifene hydrochloride [PMID 16514628]; sodium arsenite [PMID 34032870]; sunitinib [PMID 31533062]; valproic acid [PMID 23179753, 29154799].